1-O-hexadecyl-sn-glycero-3-phosphocholine + H2O = 1-O-hexadecyl-sn-glycerol + phosphocholine + H(+)
Rhea reaction RHEA:36087

Left side:
- 1-O-hexadecyl-sn-glycero-3-phosphocholine [lysophosphatidylcholine O-16:0/0:0]: CHEBI:64496; formula C24H52NO6P, charge 0; SMILES CCCCCCCCCCCCCCCCOC[C@@H](O)COP(=O)([O-])OCC[N+](C)(C)C
- H2O [water]: CHEBI:15377; formula H2O, charge 0; SMILES O
Right side:
- 1-O-hexadecyl-sn-glycerol: CHEBI:34115; formula C19H40O3, charge 0; SMILES CCCCCCCCCCCCCCCCOC[C@@H](O)CO
- phosphocholine [choline phosphate(1−)]: CHEBI:295975; formula C5H13NO4P, charge -1; SMILES C[N+](C)(C)CCOP(=O)([O-])[O-]
- H(+) [hydron]: CHEBI:15378; formula H, charge 1; SMILES [H+]
Reaction SMILES (left to right): CCCCCCCCCCCCCCCCOC[C@@H](O)COP(=O)([O-])OCC[N+](C)(C)C.[H]O[H]>>CCCCCCCCCCCCCCCCOC[C@@H](O)CO.C[N+](C)(C)CCOP(=O)([O-])[O-].[H+]
Status: approved, chemically balanced.
Specific form of: a 1-O-alkyl-sn-glycero-3-phosphocholine + H2O = a 1-O-alkyl-sn-glycerol + phosphocholine + H(+) (RHEA:36083)

Enzymes curated in Swiss-Prot (3 proteins, 3 organisms):
- Homo sapiens (Human): SMPD2, Sphingomyelin phosphodiesterase 2 (O60906; physiological direction left-to-right; experimental; PMID:10608884)
- Mus musculus (Mouse): Smpd2, Sphingomyelin phosphodiesterase 2 (O70572; physiological direction left-to-right; by similarity)
- Rattus norvegicus (Rat): Smpd2, Sphingomyelin phosphodiesterase 2 (Q9ET64; physiological direction left-to-right; by similarity)

Literature: PMID:10608884
